Causal activity model. Organism: Homo sapiens.

1. protein sequestering activity, enabled by inhibin A complex (made of INHA, INHBA) [direct assay: PMID 10652306]
   input: ACVR2A [PMID 10652306]
   occurs in: plasma membrane [PMID 10652306]
   part of: negative regulation of activin receptor signaling pathway [PMID 10652306]
   removes input for (-) step 2 (activin A complex cytokine activity) [direct assay: PMID 10652306]

2. cytokine activity, enabled by activin A complex (made of INHBA) [direct assay: PMID 9712365]
   input: ACVR2A [PMID 10746731]
   occurs in: extracellular region [PMID 9712365]
   part of: activin receptor signaling pathway [PMID 9712365]
   directly positively regulates (+) step 3 (ACVR2A activin receptor activity, type II) [direct assay: PMID 9712365]

3. activin receptor activity, type II, enabled by ACVR2A [direct assay: PMID 25368322]
   occurs in: plasma membrane [PMID 25368322]
   part of: activin receptor signaling pathway [PMID 12665502]
   directly positively regulates (+) step 4 (ACVR1B activin receptor activity, type I) [direct assay: PMID 25368322]

4. activin receptor activity, type I, enabled by ACVR1B [direct assay: PMID 9892009]
   input: SMAD2 [PMID 9892009]; SMAD3 [PMID 9892009]
   occurs in: plasma membrane [PMID 9032295]
   part of: activin receptor signaling pathway [PMID 9892009]

Gene products: ACVR1B, ACVR2A, INHA, INHBA, SMAD2, SMAD3

Model: Inhibin A-mediated suppression of activin A signaling pathway (Human)